Causal activity model. Organism: Xenopus laevis.

1. activity of lrp2.L [morpholino experiment, site-directed mutagenesis phenotypic: PMID 33500317]
   is causally upstream of or within, positive effect (+) neural tube closure [morpholino experiment, site-directed mutagenesis phenotypic: PMID 33500317]; step 3 (neural fold hinge point formation) [morpholino experiment, site-directed mutagenesis phenotypic: PMID 33500317]; step 2 (apical constriction) [morpholino experiment, site-directed mutagenesis phenotypic: PMID 33500317]
2. apical constriction
   part of: neural fold hinge point formation [PMID 33500317]
3. neural fold hinge point formation
   part of: neural tube closure [PMID 33500317]
4. activity of gipc1.L [morpholino experiment: PMID 33500317]
   is causally upstream of or within, positive effect (+) neural tube closure [morpholino experiment: PMID 33500317]

Gene products: gipc1.L, lrp2.L

Model: Xenopus lrp2 in neural tube closure